MNXR97052: Cytidylate kinase (dCMP,UTP)

Reaction: UTP + dCMP = UDP + dCDP
Mass and charge balanced.
Compounds:
- UTP (MNXM1101474; chebi:46398), C9H11N2O15P3, charge -4, SMILES O=C1C=CN([C@@H]2O[C@H](COP(=O)([O-])OP(=O)([O-])OP(=O)([O-])[O-])[C@@H](O)[C@H]2O)C(=O)N1
- dCMP (MNXM266; chebi:57566), C9H12N3O7P, charge -2, SMILES NC1=NC(=O)N([C@H]2C[C@H](O)[C@@H](COP(=O)([O-])[O-])O2)C=C1
- UDP (MNXM1102128; chebi:58223), C9H11N2O12P2, charge -3, SMILES O=C1C=CN([C@@H]2O[C@H](COP(=O)([O-])OP(=O)([O-])[O-])[C@@H](O)[C@H]2O)C(=O)N1
- dCDP (MNXM411; chebi:58593), C9H12N3O10P2, charge -3, SMILES NC1=NC(=O)N([C@H]2C[C@H](O)[C@@H](COP(=O)([O-])OP(=O)([O-])[O-])O2)C=C1

The same reaction in each source database:
- BiGG CYTK14 (Cytidylate kinase (dCMP,UTP)): DCDP C9H12N3O10P2 + UDP C9H11N2O12P2 = DCMP C9H12N3O7P + UTP C9H11N2O15P3
- BiGG CYTK14n (Cytidylate kinase (dCMP,CTP),nuclear): DCDP C9H12N3O10P2 + UDP C9H11N2O12P2 = DCMP C9H12N3O7P + UTP C9H11N2O15P3
- VMH CYTK14: dCMP + UTP => UDP + dCDP
- VMH CYTK14n: dCMP + UTP => dCDP + UDP
